MNXR168380: reaction in the MetaNetX namespace

Reaction: 1'-[1,2-di-(9Z,12Z-octadecadienoyl)-sn-glycero-3-phospho]-3'-[1-(9Z,12Z-octadecadienoyl)-2-(9Z-octadecenoyl)-sn-glycero-3-phospho]-glycerol + CoA = (9Z)-octadecenoyl-CoA + 1'-[1,2-di-(9Z,12Z-octadecadienoyl)-sn-glycero-3-phospho]-3'-[1-(9Z,12Z-octadecadienoyl)-sn-glycero-3-phospho]-glycerol
Mass and charge balanced.

The same reaction in each source database:
- Rhea 43676: 1'-[1,2-di-(9Z,12Z-octadecadienoyl)-sn-glycero-3-phospho]-3'-[1-(9Z,12Z-octadecadienoyl)-sn-glycero-3-phospho]-glycerol + (9Z)-octadecenoyl-CoA = 1'-[1,2-di-(9Z,12Z-octadecadienoyl)-sn-glycero-3-phospho]-3'-[1-(9Z,12Z-octadecadienoyl)-2-(9Z-octadecenoyl)-sn-glycero-3-phospho]-glycerol + CoA
